Caption: Graphic representation of the events underlying synthesis and accumulation of storage proteins in developing seeds, and cross-talk with the UPR. During seed development, massive storage proteins synthesis drives significant developmental changes in cotyledonary or endorspermal cells, transforming them in professional secretory cells. Seed storage proteins (SSPs) are cotranslationally inserted into the ER—SSP SYNTHESIS, where they undergo oxidative folding assisted by ER chaperones and enzymes—FOLDING. BiP (green) plays a major role in the folding process, masking hydrophobic regions in the unfolded SSPs, avoiding their aggregation, and guiding folding toward the correct conformation—BiP BINDING. Structure and final localization of each SSP determine its affinity for BiP and binding extent in time. Other co-chaperones, such as ERdjs, PDIs, ER lectins (not shown in the cartoon), assist and support folding in a protein-specific manner. Correct folding frees SSP monomers from BiP. In multimeric SSPs, the assembly process—ASSEMBLY—is also needed to displace BiP—BiP RELEASE. Trimeric globulins (blue polypeptides), such as phaseolin, rapidly assemble and enter traffic to the protein storage vacuoles (PSV)—TRAFFIC TO PSVs. Zein prolamins (brown, orange, and yellow polypeptides) form very large heteropolymers—ER-DERIVED PBs—that may require long time to assembly correctly and do not enter traffic. Biogenesis of prolamin PBs is therefore a process that challenges the ER machinery to a greater extent. When folding fails—UNFOLDING/MISFOLDING—SSPs which have not passed the ER quality control are degraded by ER-associated degradation—ERAD—or by AUTOPHAGY. Degradation of misfolded proteins provides amino acids to be immediately recycled into newly synthesized SSPs. Binding of BiP to the ER stress sensors IRE1 and bZIP28 links the folding process to the unfolded protein response—UPR INDUCTION. When the folding demand exceeds the ER capacity, the two sensors freed from BiP, activate the UPR pathway, that results in increasing the ER folding as well as ERAD and autophagic machineries. Selective regulated Ire1-dependent decay (RIDD) of SSP transcripts possibly also occurs to avoid ER overloading. Notice that anticipatory UPR (see main text) is not illustrated, since its signaling in seeds is not defined.
Paper: StresSeed: The Unfolded Protein Response During Seed Development. Alessandro Vitale, et al. Front Plant Sci. 2022;13:869008. PMC9008589, F1
Pathway figure: StresSeed: The Unfolded Protein Response During Seed Development
